# DNA polymerase III subunit delta' (holB, PA2961)

Organism: Pseudomonas aeruginosa PAO1
Location: Cytoplasmic
General function: Involved in DNA binding
Specific function: DNA polymerase III is a complex, multichain enzyme responsible for most of the replicative synthesis in bacteria. This DNA polymerase also exhibits 3' to 5' exonuclease activity

## Gene Ontology
Component: DNA polymerase complex; DNA polymerase III complex; macromolecular complex; protein complex
Function: 3'-5' exonuclease activity; binding; catalytic activity; DNA binding; DNA polymerase activity; DNA-directed DNA polymerase activity; exonuclease activity; hydrolase activity; hydrolase activity, acting on ester bonds; nuclease activity; nucleic acid binding; nucleotidyltransferase activity; transferase activity; transferase activity, transferring phosphorus-containing groups
Process: cellular macromolecule metabolic process; DNA metabolic process; DNA replication; macromolecule metabolic process; metabolic process